RHEA:83235: a 3-demethylubiquinone + NADH + 2 H(+) = a 3-demethylubiquinol + NAD(+)

Left side:
- a 3-demethylubiquinone: POLYMER:19654; formula C8H7O4(C5H8)n, charge (-1)(0)n; polymer of CHEBI:231825
- NADH [NADH(2−)]: CHEBI:57945; formula C21H27N7O14P2, charge -2; SMILES NC(=O)C1=CN([C@@H]2O[C@H](COP(=O)([O-])OP(=O)([O-])OC[C@H]3O[C@@H](n4cnc5c(N)ncnc54)[C@H](O)[C@@H]3O)[C@@H](O)[C@H]2O)C=CC1
- 2 x H(+) [hydron]: CHEBI:15378; formula H, charge 1; SMILES [H+]
Right side:
- a 3-demethylubiquinol: POLYMER:10914; formula C8H10O4(C5H8)n, charge (0)(0)n; polymer of CHEBI:84422
- NAD(+) [NAD(1−)]: CHEBI:57540; formula C21H26N7O14P2, charge -1; SMILES NC(=O)c1ccc[n+]([C@@H]2O[C@H](COP(=O)([O-])OP(=O)([O-])OC[C@H]3O[C@@H](n4cnc5c(N)ncnc54)[C@H](O)[C@@H]3O)[C@@H](O)[C@H]2O)c1
Status: approved, chemically balanced.
Gene Ontology function: GO:0050136 NADH dehydrogenase (quinone) (non-electrogenic) activity
Specific form of: a quinone + NADH + H(+) = a quinol + NAD(+) (RHEA:46160)
General form of 1 reaction(s):
- 3-demethylubiquinone-10 + NADH + 2 H(+) = 3-demethylubiquinol-10 + NAD(+) (RHEA:83243)

Enzymes curated in Swiss-Prot (4 proteins, 4 organisms):
- Homo sapiens (Human): RTN4IP1, NAD(P)H oxidoreductase RTN4IP1, mitochondrial (Q8WWV3; experimental; PMID:37884807)
- Bos taurus (Bovine): RTN4IP1, NAD(P)H oxidoreductase RTN4IP1, mitochondrial (Q0VC50; by similarity)
- Danio rerio (Zebrafish) (Brachydanio rerio): rtn4ip1, NAD(P)H oxidoreductase RTN4IP1, mitochondrial (Q7T3C7; by similarity)
- Mus musculus (Mouse): Rtn4ip1, NAD(P)H oxidoreductase RTN4IP1, mitochondrial (Q924D0; by similarity)

Literature: PMID:37884807
